cyclin-dependent kinase inhibitor 1B (Cyclin-dependent kinase inhibitor 1B, CDKN1B, UniProt P46527)

Organism: Homo sapiens

Function
Important regulator of cell cycle progression. Involved in G1 arrest. Potent inhibitor of cyclin E- and cyclin A-CDK2 complexes. Forms a complex with cyclin type D-CDK4 complexes and is involved in the assembly, stability, and modulation of CCND1-CDK4 complex activation. Acts either as an inhibitor or an activator of cyclin type D-CDK4 complexes depending on its phosphorylation state and/or stoichometry.

Regulation
S-phase kinase-associated protein 2 inhibits (-) cyclin-dependent kinase inhibitor 1B